pathway: DDT degradation

ModelSEED model template for Gram-negative bacteria, version 7. Each reaction is followed by the functional roles that bring it into a model.

DDT <=> H+ + Cl- + DDE (rxn03116; conditional)
O2 + DDE => 1,1-Dichloro-2-(dihydroxy-4'-chlorophenyl)-2-(4'- chlorophenyl)ethylene (rxn03772; gapfilling)
O2 + 1,1-Dichloro-2-(dihydroxy-4'-chlorophenyl)-2-(4'- chlorophenyl)ethylene => H+ + 6-Oxo-2-hydroxy-7-(4'-chlorophenyl)-3,8,8-trichloroocta-2E,4E,7E- trienoate (rxn03569; gapfilling)
H2O + 6-Oxo-2-hydroxy-7-(4'-chlorophenyl)-3,8,8-trichloroocta-2E,4E,7E- trienoate <=> H+ + 2-(4'-Chlorophenyl)-3,3-dichloropropenoate + 2-Hydroxy-3-chloropenta-2,4-dienoate (rxn06905; conditional)
NAD + cis-2,3-Dihydrodiol DDT <=> NADH + H+ + 2,3-Dihydroxy DDT (rxn03567; conditional)
NADP + cis-2,3-Dihydrodiol DDT <=> NADPH + H+ + 2,3-Dihydroxy DDT (rxn03568; conditional)
O2 + 2,3-Dihydroxy DDT => H+ + 6-Oxo-2-hydroxy-7-(4'-chlorophenyl)-3,8,8,8-tetrachloroocta-2E,4E- dienoate (rxn03570; gapfilling)
CO2 + DDM <=> H+ + DDA (rxn03677; conditional)
DDD <=> H+ + Cl- + DDMU (rxn03685; conditional)
DDMS <=> H+ + Cl- + DDNU (rxn03686; conditional)
DDOH <=> H2O + DDNU (rxn03775; gapfilling)
H2O + DDMS <=> H+ + Cl- + DDOH (rxn03774; gapfilling)